γ-glutamyl kinase (Glutamate 5-kinase, proB, UniProt P0A7B5)

Organism: Escherichia coli K-12
EC: 2.7.2.11
Copies in the complex: 4

Function
Involved in cellular amino acid biosynthetic process. Catalyzes the transfer of a phosphate group to glutamate to form glutamate 5-phosphate which rapidly cyclizes to 5- oxoproline.

Reactions catalysed
L-Glutamic acid + Adenosine triphosphate => Adenosine diphosphate + γ-L-glutamyl 5-phosphate
L-Glutamic acid + Adenosine triphosphate => Adenosine diphosphate + L-Glutamic acid 5-phosphate